A KEGG ortholog group

Name of this ortholog: poly(3-hydroxyoctanoate) depolymerase
KEGG ortholog K22250
Symbol: phaZ
EC: 3.1.1.76

Genes in model organisms:
  Pseudomonas aeruginosa PAO1: phaD
